Relations of Homo sapiens MYO1B in Comparative Toxicogenomics Database, through Pathway Commons
Gene-to-gene relations here were derived automatically, often by joining two papers through a shared chemical. They need not mean that one gene acts on the other.

MYO1B has its expression controlled by KDM1A [PMID 29581250].
MYO1B is affected by (-)-epigallocatechin 3-gallate [PMID 22079256]; 1-chloro-2,4-dinitrobenzene; 17beta-estradiol [PMID 19619570]; 17beta-hydroxy-5alpha-androstan-3-one [PMID 29581250]; 2,2',4,4'-Tetrabromodiphenyl ether [PMID 31675489]; 2,3,7,8-tetrachlorodibenzodioxine [PMID 18796159, 19619570, 19933214, 32109520]; 3,3',5,5'-tetrabromobisphenol A [PMID 31675489]; Arsenic Trioxide [PMID 15070760, 15761015]; Bisphenol B [PMID 34186270]; CGP 52608 [PMID 28238834]; Enterolactone [PMID 19167446]; Lactic Acid [PMID 30851411]; Mercury [PMID 16823088]; N(alpha)-methyl-L-tryptophan [PMID 31054353]; Resveratrol [PMID 19167446]; afimoxifene [PMID 21233418]; aflatoxin B1 [PMID 27153756, 30157460]; all-trans-retinoic acid [PMID 33167477]; aristolochic acid A [PMID 33212167]; benzo[a]pyrene [PMID 19770486, 27901495, 32234424]; bisphenol A [PMID 28505145, 31601247, 31675489]; cadmium atom [PMID 35301059]; cisplatin [PMID 27594783, 30871063]; copper(II) oxide [PMID 22077320]; copper(II) sulfate [PMID 19549813].
MYO1B is affected by cosmetic [PMID 33325755]; coumestrol [PMID 19167446]; cyclosporin A [PMID 19770486, 20106945]; decabromodiphenyl ether [PMID 31675489]; dimethylarsinous acid [PMID 23487506]; doxorubicin [PMID 29803840]; entinostat [PMID 27188386]; enzalutamide [PMID 29581250]; estrogen [PMID 21233418]; flame retardant [PMID 33325755]; formaldehyde [PMID 20655997]; fulvestrant [PMID 31601247]; gallic acid [PMID 34408198]; hydrogen peroxide [PMID 21179406]; isobutanol [PMID 29432896]; ivermectin [PMID 32959892]; malathion [PMID 37047231]; melphalan [PMID 22363485]; mesotrione [PMID 34516295]; methylmercury chloride [PMID 28001369]; nickel atom [PMID 24768652, 25583101]; ochratoxin A [PMID 30559759]; paracetamol [PMID 21420995]; perfluorooctanoic acid [PMID 33325755]; phytoestrogen [PMID 33325755].
MYO1B is affected by plasticiser [PMID 33325755]; potassium chromate [PMID 22079256]; progesterone [PMID 20864642]; quercetin [PMID 21632981]; sodium arsenite [PMID 29301061, 29361514]; trichostatin A [PMID 24935251]; valproic acid [PMID 23179753, 25979313, 27188386, 29154799].
MYO1B is in a complex with RORA.